Organism: Theileria annulata Ankara
Source: Library of Apicomplexan Metabolic Pathways (LAMP)

Enzymes:
- Peroxiredoxin; EC Number: 1.11.1.15; Gene id: TA06770
- Peroxiredoxin; EC Number: 1.11.1.15; Gene id: TA17250
- Peroxiredoxin; EC Number: 1.11.1.15; Gene id: TA19270
- Peroxiredoxin; EC Number: 1.11.1.15; Gene id: TA19495
- Superoxide dismutase (Fe); EC Number: 1.15.1.1; Gene id: TA16635
- Superoxide dismutase (Fe); EC Number: 1.15.1.1; Gene id: TA17190
- Ribonucleotide di-P reductase; EC Number: 1.17.4.1; Gene id: TA05060
- Ribonucleotide di-P reductase; EC Number: 1.17.4.1; Gene id: TA06715
- Ribonucleotide di-P reductase; EC Number: 1.17.4.1; Gene id: TA09665
- Thioredoxin reductase; EC Number: 1.8.1.9; Gene id: TA04645
- Glutathione S-transferase; EC Number: 2.5.1.18; Gene id: TA20750
- gamma-Glutamylcysteine synthetase; EC Number: 6.3.2.2; Gene id: TA03765
- Glutathione synthase; EC Number: 6.3.2.3; Gene id: TA19700
- Thioredoxin; EC Number: none; Gene id: TA03015
- Thioredxin; EC Number: none; Gene id: TA03340
- Thioredoxin; EC Number: none; Gene id: TA04450
- Thioredxin; EC Number: none; Gene id: TA07040
- Thioredoxin; EC Number: none; Gene id: TA07275
- Glutaredoxin; EC Number: none; Gene id: TA11820
- Thioredoxin; EC Number: none; Gene id: TA12365
- Thioredxin; EC Number: none; Gene id: TA15270
- Thioredxin; EC Number: none; Gene id: TA15980
- Thioredoxin; EC Number: none; Gene id: TA20675
- Glutaredoxin; EC Number: none; Gene id: TA21260

This is the pathway Redox metabolism

Redox metabolism is an important metabolic pathway in all apicomplexans. This pathway shows the series of oxidation/reduction activities involved in removal of oxidative radicals such as superoxide anions, hydrogen peroxide and other toxic nucleophiles produced from different metabolic reactions. These reactive oxygen species cause oxidative damage to DNA, lipids and proteins. There are several antioxidant systems present in cells to protect them from these damages. This includes enzymes such as superoxide dismutase which reduces superoxide anion to H2O2 and catalase which reduces H2O2 to water and oxygen. The enzyme peroxiredoxin also reduces H2O2. The oxidised peroxiredoxin can be reduced back by thiols such as glutathione and thioredoxin. The glutathione system consists of glutathione and the enzymes glutathione peroxidase, glutathione reductase and glutathione S-transferase [1]. Glutathione is a tripeptide of glutamine-cysteine-glycine and synthesised de novo in two reactions steps. This glutathione synthesis is also included in this pathway. Glutathione peroxidase and glutathione S-transferase catalyse reduction of oxidative radicals by oxidising glutathione. Glutathione can be reduced back by glutathione reductase [1]. Although glutathione synthase and glutathione S-transferase are present in Piroplasma species, glutathione peroxidase and glutathione reductase are absent in the gene models. Another redox protein thioredoxin is important in reduction of ribonucleotides to deoxyribonucleotides and its partner thioredoxin reductase catalyses reduction of oxidised thioredoxin using NADPH as electron donor. Catalase is also absent in Piroplasma species.
